Reaction: UDP + Heparan sulfate, precursor 2 = UDP-alpha-D-glucuronate + Heparan sulfate, precursor 1
Not balanced or not checked.
Compounds:
- UDP (MNXM1102128; chebi:58223), C9H11N2O12P2, charge -3, SMILES O=C1C=CN([C@@H]2O[C@H](COP(=O)([O-])OP(=O)([O-])[O-])[C@@H](O)[C@H]2O)C(=O)N1
- Heparan sulfate, precursor 2 (MNXM11786; biggM:hs_pre2)
- UDP-alpha-D-glucuronate (MNXM1104890; chebi:58052), C15H19N2O18P2, charge -3, SMILES O=C1C=CN([C@@H]2O[C@H](COP(=O)([O-])OP(=O)([O-])O[C@H]3O[C@H](C(=O)[O-])[C@@H](O)[C@H](O)[C@H]3O)[C@@H](O)[C@H]2O)C(=O)N1
- Heparan sulfate, precursor 1 (MNXM11779; biggM:hs_pre1)

The same reaction in each source database:
- BiGG: H+ + Heparan sulfate, precursor 2 + UDP C9H11N2O12P2 = Heparan sulfate, precursor 1 + UDP-D-glucuronate

Names: Heparan glucuronyltransferase II

Source identifiers: BiGG GLCAT6g
MetaNetX MNXR100170
